AIFM2
Type: protein
Organism: Homo sapiens
Identifier: Q9BRQ8
Protein name: Ferroptosis suppressor protein 1

Curated causal relations that act on it:
TP53 (Cellular tumor antigen p53) increases the expression of AIFM2 by transcriptional regulation.
  Evidence (PMID 12135761; Homo sapiens): The p53 tumor suppressor protein induces cell cycle arrest or apoptosis in response to cellular stresses. We have identified PRG3 (p53-responsive gene 3), which is induced specifically under p53-dependent apoptotic conditions in human colon cancer cells, and encodes a novel polypeptide of 373 amino acids with a predicted molecular mass of 40.5 kDa. these results support the hypothesis that the expression of the PRG3 gene in cells undergoing p53‐dependent apoptosis involves direct activation of its promoter by p53.